Pathway figure: Proposed regulatory pathway for FGF2 mediated mesenchymal transition in human corneal endothelial cells
Paper: ZEB1 Mediates Fibrosis in Corneal Endothelial Mesenchymal Transition Through SP1 and SP3. JeongGoo Lee, et al. Invest Ophthalmol Vis Sci. 2020 Jul;61(8):41. PMC7425726, Figure 9
Text mining of the figure suggests these Homo sapiens genes: FGF2, ZEB1, SP3, SP1, VIM, FN1

Caption: The proposed regulatory pathway for FGF2 mediated mesenchymal transition in human corneal endothelial cells. Stimulation by FGF2 leads to increased expression of SP1 and SP3. SP1 expression is regulated through ZEB1 whereas SP3 expression is not. SP1 plays a greater role in expression of COL1, FN1 and VIM than SP3.
